MNXR152942: lactaldehyde:NAD+ 1-oxidoreductase

Reaction: NADH (MNXM10) + H(+) (MNXM1) + methylglyoxal (MNXM310) = lactaldehyde (MNXM732881) + NAD(+) (MNXM8)
Mass and charge balanced.
EC numbers: 1.1.1.21 (aldose reductase); 1.1.1.6 (glycerol dehydrogenase); 1.1.1.78 (methylglyoxal reductase (NADH))

The same reaction in each source database:
- KEGG R02531 (lactaldehyde:NAD+ 1-oxidoreductase): Lactaldehyde + NAD+ <=> Methylglyoxal + NADH + H+
- SABIO-RK 553: NAD+ + Lactaldehyde = NADH + H+ + Methylglyoxal
- ModelSEED rxn01835 (Lactaldehyde:NAD+ 1-oxidoreductase; R02531): NAD + Lactaldehyde = NADH + H+ + 2-Oxopropanal
